Reaction: H2O + N-Acetyl-L-tryptophan methyl ester <-> Methanol + N-Acetyl-L-tryptophan (SABIO-RK)
MetaNetX Reaction: MNXR144411

Bacillus amyloliquefaciens: subtilisin (EC 3.4.21.62).
  N-Acetyl-L-tryptophan methyl ester + H2O => N-Acetyl-L-tryptophan + Methanol; rate law Michaelis-Menten; pH 7.8, 25 °C; Km(N-Acetyl-L-tryptophan methyl ester) 0.004 ± 0.0001 M, kcat/Km(N-Acetyl-L-tryptophan methyl ester) 9500 ± 400 M^-1 s^-1, kcat 37.9 ± 0.9 s^-1
  N-Acetyl-L-tryptophan methyl ester + H2O => Methanol + N-Acetyl-L-tryptophan; rate law Michaelis-Menten; pH 6.5, 25 °C; kcat/Km(N-Acetyl-L-tryptophan methyl ester) 1200 ± 80 M^-1 s^-1, Km(N-Acetyl-L-tryptophan methyl ester) 0.002 ± 0.0001 M, kcat 2.4 ± 0.1 s^-1
  H2O + N-Acetyl-L-tryptophan methyl ester => Methanol + N-Acetyl-L-tryptophan; rate law Competitive inhibition; pH 7.8, 25 °C; Ki(N-Acetyl-2-(2-nitro-4-carboxyphenylsulphenyl)-L-tryptophan methyl ester) 0.00154 ± 0.00011 M, concentration(N-Acetyl-2-(2-nitro-4-carboxyphenylsulphenyl)-L-tryptophan methyl ester) 0.0005 M
  N-Acetyl-L-tryptophan methyl ester + H2O => Methanol + N-Acetyl-L-tryptophan; rate law Competitive inhibition; pH 7.8, 25 °C; Ki(N-Acetyl-2-(2-nitro-4-carboxyphenylsulphenyl)-L-tryptophan methyl ester) 0.00171 ± 8e-05 M, concentration(N-Acetyl-2-(2-nitro-4-carboxyphenylsulphenyl)-L-tryptophan methyl ester) 0.002 M
  N-Acetyl-L-tryptophan methyl ester + H2O => N-Acetyl-L-tryptophan + Methanol; rate law Competitive inhibition; pH 7.8, 25 °C; concentration(N-Acetyl-2-(2-nitro-4-carboxyphenylsulphenyl)-L-tryptophan) 0.0005 M, Ki(N-Acetyl-2-(2-nitro-4-carboxyphenylsulphenyl)-L-tryptophan) 0.00228 ± 0.00024 M
Bacillus amyloliquefaciens: subtilisin (EC 3.4.21.62), apr (P00782). Source: Kinetic specificities of BPN' and Carlsberg subtilisins. Mapping the aromatic binding site (PMID 102640).
  N-Acetyl-L-tryptophan methyl ester + H2O => Methanol + N-Acetyl-L-tryptophan; inhibited by N-Acetyl-2-(2-nitro-4-carboxyphenylsulphenyl)-L-tryptophan; rate law Competitive inhibition; pH 7.8, 25 °C; concentration(N-Acetyl-2-(2-nitro-4-carboxyphenylsulphenyl)-L-tryptophan) 0.002 M, Ki(N-Acetyl-2-(2-nitro-4-carboxyphenylsulphenyl)-L-tryptophan) 0.00325 ± 0.0003 M
Bacillus licheniformis: subtilisin (EC 3.4.21.62).
  H2O + N-Acetyl-L-tryptophan methyl ester => N-Acetyl-L-tryptophan + Methanol; rate law Michaelis-Menten; pH 7.8, 25 °C; kcat 444 ± 12 s^-1, kcat/Km(N-Acetyl-L-tryptophan methyl ester) 6.2e+04 ± 3100 M^-1 s^-1, Km(N-Acetyl-L-tryptophan methyl ester) 0.0072 ± 0.0003 M
  H2O + N-Acetyl-L-tryptophan methyl ester => N-Acetyl-L-tryptophan + Methanol; rate law Competitive inhibition; pH 7.8, 25 °C; concentration(N-Acetyl-2-(2-nitro-4-carboxyphenylsulphenyl)-L-tryptophan methyl ester) 0.0005 M, Ki(N-Acetyl-2-(2-nitro-4-carboxyphenylsulphenyl)-L-tryptophan methyl ester) 0.00036 ± 2e-05 M
  H2O + N-Acetyl-L-tryptophan methyl ester => Methanol + N-Acetyl-L-tryptophan; rate law Competitive inhibition; pH 7.8, 25 °C; Ki(N-Acetyl-2-(2-nitro-4-carboxyphenylsulphenyl)-L-tryptophan) 0.00053 ± 0.00015 M, concentration(N-Acetyl-2-(2-nitro-4-carboxyphenylsulphenyl)-L-tryptophan) 0.0005 M
Bacillus licheniformis: subtilisin (EC 3.4.21.62), subC (P00780). Source: Kinetic specificities of BPN' and Carlsberg subtilisins. Mapping the aromatic binding site (PMID 102640).
  H2O + N-Acetyl-L-tryptophan methyl ester => N-Acetyl-L-tryptophan + Methanol; rate law Michaelis-Menten; pH 6.5, 25 °C; Km(N-Acetyl-L-tryptophan methyl ester) 0.013 ± 0.0007 M, kcat/Km(N-Acetyl-L-tryptophan methyl ester) 4200 ± 400 M^-1 s^-1, kcat 54 ± 3 s^-1
  N-Acetyl-L-tryptophan methyl ester + H2O => N-Acetyl-L-tryptophan + Methanol; inhibited by N-Acetyl-2-(2-nitro-4-carboxyphenylsulphenyl)-L-tryptophan methyl ester; rate law Competitive inhibition; pH 7.8, 25 °C; concentration(N-Acetyl-2-(2-nitro-4-carboxyphenylsulphenyl)-L-tryptophan methyl ester) 0.002 M, Ki(N-Acetyl-2-(2-nitro-4-carboxyphenylsulphenyl)-L-tryptophan methyl ester) 0.00065 ± 0.0001 M
  H2O + N-Acetyl-L-tryptophan methyl ester => Methanol + N-Acetyl-L-tryptophan; inhibited by N-Acetyl-2-(2-nitro-4-carboxyphenylsulphenyl)-L-tryptophan; rate law Competitive inhibition; pH 7.8, 25 °C; Ki(N-Acetyl-2-(2-nitro-4-carboxyphenylsulphenyl)-L-tryptophan) 0.00093 ± 0.00017 M, concentration(N-Acetyl-2-(2-nitro-4-carboxyphenylsulphenyl)-L-tryptophan) 0.002 M